Organism: Rattus norvegicus
Source: CORUM
Purification: far western blotting
Reference: PMID 10336434

Subunits (3):
- Stx3 (syntaxin 3): Syntaxin-3
- Vamp2 (vesicle-associated membrane protein 2): Vesicle-associated membrane protein 2
- Snap25 (synaptosome associated protein 25): Synaptosomal-associated protein 25

Complex: SNARE complex (Stx3, Snap25, Vamp2)
SNARE (N-ethylmaleimide-sensitive factor attachment protein receptor) complexes are responsible for membrane fusion in the secretory pathway.
Functions: vesicle fusion; synaptic vesicle transport; synaptic vesicle exocytosis
